MAPK8IP1: innate immunity interactions
Curated in InnateDB. Organism: Homo sapiens.

- AKT1 physically interacts with MAPK8IP1 (physical interaction). coimmunoprecipitation, epithelial cell, prostate cancer cell line, PMID 15998799
- APP physically interacts with MAPK8IP1 (physical interaction). gst pull down, kidney cell line, PMID 12917434; two hybrid, PMID 11724784; two hybrid, PMID 20205790; pull down, PMID 12917434; enzymatic study, PMID 12917434
- Complex of 3 interactors (physical association). gst pull down, kidney cell line, PMID 12917434
- DUSP16 physically interacts with MAPK8IP1 (physical interaction). anti tag coimmunoprecipitation, fibroblast, kidney, PMID 12524447; pull down, PMID 12524447
- KLC1 interacts with MAPK8IP1 (physical association). anti tag coimmunoprecipitation, fibroblast, kidney cell line, PMID 19491104
- MAPK8IP1 interacts with MAPT (physical association). coimmunoprecipitation, brain, PMID 19491104; anti tag coimmunoprecipitation, fibroblast, kidney cell line, PMID 19491104
- MAPK8IP1 physically interacts with MAPK8 (physical interaction). anti tag coimmunoprecipitation, epithelial cell, prostate cancer cell line, PMID 15998799; unspecified method, PMID 16533805
- MAPK8IP1 physically interacts with MAPK9 (physical interaction). anti tag coimmunoprecipitation, epithelial cell, prostate cancer cell line, PMID 15998799; pull down, PMID 10490659
- Phosphorylation of MAPK8IP1 by MAPK9 (phosphorylation; MAPK8IP1 as enzyme target, MAPK9 as enzyme). in-gel kinase assay, epithelial cell, prostate cancer cell line, PMID 15998799